MNXR186584: reaction in the MetaNetX namespace

Reaction: H(+) + Red-Thioredoxin + L-cystine = Ox-Thioredoxin + 2 L-cysteine
Mass and charge balanced.
Compounds:
- H(+) (MNXM1; mnx:PROTON), H, charge 1, SMILES [H+]
- Red-Thioredoxin (MNXM741336; seedM:cpd28060), C10H14N4O4S2*4, charge 0, SMILES [*][NH2+]C(C[S-])C(=O)NC([*])C(=O)NC([*])C(=O)NC(CS)C([*])=O
- L-cystine (MNXM927; chebi:35491), C6H12N2O4S2, charge 0, SMILES [NH3+][C@@H](CSSC[C@H]([NH3+])C(=O)[O-])C(=O)[O-]
- Ox-Thioredoxin (MNXM729080; seedM:cpd27735), C10H13N4O4S2*4, charge 1, SMILES [*][NH2+]C1CSSCC(C([*])=O)NC(=O)C([*])NC(=O)C([*])NC1=O
- L-cysteine (MNXM738068; chebi:35235), C3H7NO2S, charge 0, SMILES [NH3+][C@@H](CS)C(=O)[O-]

The same reaction in each source database:
- ModelSEED rxn45926: Cystine + Red-Thioredoxin = 2 L-Cysteine + Ox-Thioredoxin
